Organisms with evidence: Haloferax mediterranei, Thermoplasma acidophilum, Saccharolobus solfataricus, Thermoproteus tenax, Zymomonas mobilis, Saccharolobus solfataricus P2, Paraglaciecola sp. T6c, Dickeya dadantii 3937, Thermotoga maritima, Escherichia coli str. K-12 substr. MG1655, Salmonella enterica subsp. enterica serovar Typhimurium str. 14028S, Mycoplasmoides pneumoniae M129, Methanothermobacter thermautotrophicus str. Delta H, Methanocaldococcus jannaschii, Zea mays, Synechococcus elongatus PCC 7942 = FACHB-805, Pyrococcus furiosus, Homo sapiens, Saccharomyces cerevisiae, Hevea brasiliensis, Streptococcus mutans, Lactiplantibacillus plantarum, Arabidopsis thaliana, Methylorubrum extorquens AM1, Lactococcus lactis, Streptococcus sanguinis
Source: MetaCyc

Reaction steps:
1. D-glucopyranose + NADP+ => D-glucono-1,5-lactone + NADPH + H+ (EC 1.1.1.119, 1.1.1.360)
   enzyme: glucose dehydrogenase [Haloferax mediterranei], encoded by gdh (HFX_1090); activated by Mn2+ (allosteric), K+ (allosteric), Mg2+ (allosteric), Na+ (allosteric)
   enzyme: glucose dehydrogenase [Thermoplasma acidophilum], encoded by Ta0897
   enzyme: glucose 1-dehydrogenase [NAD(P)+] [Sulfolobus solfataricus], encoded by gdh (O93715)
   enzyme: glucose 1-dehydrogenase [NAD(P)+] [Thermoproteus tenax], encoded by gdh
2. D-glucono-1,5-lactone + H2O => H+ + D-gluconate (EC 3.1.1.17; spontaneous)
   enzyme: gluconolactonase, gene not recorded; inhibited by EDTA
   enzyme: gluconolactonase [Zymomonas mobilis], encoded by gnl (ZMO1649)
3. D-gluconate => H2O + 2-dehydro-3-deoxy-D-gluconate (EC 4.2.1.140, 4.2.1.39)
   enzyme: gluconate dehydratase, gene not recorded
   enzyme: gluconate dehydratase, gene not recorded; activated by Mg2+
   enzyme: gluconate dehydratase [Sulfolobus solfataricus], encoded by SSO3198
   enzyme: gluconate dehydratase [Thermoproteus tenax], encoded by gad
4. 2-dehydro-3-deoxy-D-gluconate + ATP => H+ + 2-dehydro-3-deoxy-D-gluconate 6-phosphate + ADP (EC 2.7.1.178, 2.7.1.45)
   enzyme: 2-dehydro-3-deoxygluconokinase [Sulfolobus solfataricus], encoded by kdgK (SSO3195); cofactors: Mg2+
   enzyme: 2-dehydro-3-deoxygluconate kinase [Paraglaciecola sp. T6c], encoded by kdgK (Patl_1969)
   enzyme: 2-dehydro-3-deoxy-D-gluconate kinase [Dickeya dadantii], encoded by kdgK (Dda3937_02001)
   enzyme: 2-keto-3-deoxy-gluconate kinase, gene not recorded
   enzyme: 2-keto-3-deoxygluconate kinase [Thermotoga maritima], encoded by kdgK (Q9WXS2)
   enzyme: 2-dehydro-3-deoxygluconokinase [Escherichia coli], encoded by kdgK (b3526); cofactors: Mn2+; located in cytosol
   enzyme: 2-dehydro-3-deoxygluconokinase [Thermoproteus tenax], encoded by kdgK
5. 2-dehydro-3-deoxy-D-gluconate 6-phosphate => D-glyceraldehyde 3-phosphate + pyruvate (EC 4.1.2.55, 4.1.2.14)
   enzyme: 2-keto-3-deoxygluconate 6-phosphate aldolase [Escherichia coli], encoded by eda (b1850); inhibited by D-glyceraldehyde 3-phosphate (competitive), D-gluconate 6-phosphate (competitive); located in cytosol
   enzyme: 2-dehydro-3-deoxy-D-gluconate-6-phosphate aldolase [Dickeya dadantii], encoded by kdgA (Dda3937_03573)
   enzyme: 2-dehydro-3-deoxy-phosphogluconate aldolase [Salmonella enterica subsp. enterica serovar Typhimurium str. 14028S], encoded by dgaF (STM14_4543)
   enzyme: 2-dehydro-3-deoxy-phosphogluconate aldolase [Thermotoga maritima], encoded by TM0066 (Q9WXS1)
   enzyme: 2-dehydro-3-deoxy-phosphogluconate aldolase [Paraglaciecola sp. T6c], encoded by eda (Patl_0974)
   enzyme: 2-dehydro-3-deoxy-D-gluconate-6-phosphate D-glyceraldehyde-3-phosphate-lyase (pyruvate-forming), gene not recorded (protein 2-keto-3-deoxy-(6-phospho)-gluconate aldolase subunit)
   enzyme: 2-dehydro-3-deoxy-phosphogluconate aldolase [Thermoproteus tenax], encoded by kdgA
6. D-glyceraldehyde 3-phosphate + NAD(P)+ + H2O => 3-phospho-D-glycerate + NAD(P)H + 2 H+ (EC 1.2.1.90)
   enzyme: NAD(P)+-dependent glyceraldehyde-3-phosphate dehydrogenase, gene not recorded
7. 3-phospho-D-glycerate <=> 2-phospho-D-glycerate (EC 5.4.2.12)
   enzyme: 2,3-bisphosphoglycerate-independent phosphoglycerate mutase [Escherichia coli], encoded by gpmM (b3612); cofactors: Mn2+; located in cytosol
   enzyme: 2,3-bisphosphoglycerate-independent phosphoglycerate mutase [Mycoplasma pneumoniae], encoded by pgmI (MPN_628)
   enzyme: phosphoglycerate mutase [Methanothermobacter thermautotrophicus], encoded by apgM1 (MTH_1591), apgM2 (MTH_418)
   enzyme: 2,3-bisphosphoglycerate-independent phosphoglycerate mutase [Methanocaldococcus jannaschii], encoded by apgM1 (MJ1612); activated by Mg2+ (allosteric)
   enzyme: 2,3-bisphosphoglycerate-dependent phosphoglycerate mutase [Zea mays], encoded by PGAM-i (P30792); located in cytosol
   enzyme: phosphoglycerate mutase [Synechococcus elongatus], encoded by pgam1 (Q31R02)
   enzyme: 2,3-bisphosphoglycerate-independent phosphoglycerate mutase [Pyrococcus furiosus], encoded by pgm
8. 2-phospho-D-glycerate <=> phosphoenolpyruvate + H2O (EC 4.2.1.11)
   enzyme: phosphoglycerate enolase [Homo sapiens], encoded by ENO2 (P09104), ENO3 (P13929), ENO1 (P06733); located in cytosol
   enzyme: enolase [Pyrococcus furiosus], encoded by eno (PF0215); cofactors: Mn2+, Mg2+; inhibited by citrate (competitive), D-threo-isocitrate
   enzyme: enolase [Saccharomyces cerevisiae], encoded by ENO2 (YHR174W)
   enzyme: enolase, gene not recorded (protein cytosolic enolase); activated by Mg2+; inhibited by diphosphate (competitive), Ni2+ (competitive), 2-phosphoglycolate (competitive), fluoride, Ca2+ (noncompetitive)
   enzyme: enolase, gene not recorded (protein Eno); cofactors: Mg2+; inhibited by phosphate (competitive), fluoride (competitive)
   enzyme: enolase [Hevea brasiliensis], encoded by ENO1 (Q9LEJ0)
   enzyme: enolase [Synechococcus elongatus], encoded by eno (Synpcc7942_0639)
   enzyme: enolase, gene not recorded
   enzyme: phosphopyruvate hydratase [Methanothermobacter thermautotrophicus], encoded by eno (MTH_43)
   enzyme: enolase [Escherichia coli], encoded by eno (b2779); cofactors: Mg2+; inhibited by fluoride; located in cytosol, extracellular space, cytoskeleton
   enzyme: enolase [Streptococcus mutans], encoded by eno (SMU_1247); activated by Mg2+ (allosteric); inhibited by fluoride (competitive), fluoride (noncompetitive), acidulated phosphate fluoride (competitive)
   enzyme: enolase [Mycoplasma pneumoniae], encoded by eno (MPN_606)
   enzyme: enolase [Lactobacillus plantarum], encoded by eno (Q5NJY7)
   enzyme: enolase [Arabidopsis thaliana], encoded by LOC2 (At2g36530); located in cytoplasm
   enzyme: enolase, gene not recorded (protein plastidic enolase); activated by Mg2+; inhibited by Ca2+ (competitive), 2-phosphoglycolate (competitive), diphosphate (competitive), fluoride, Ni2+ (competitive)
   enzyme: enolase [Thermotoga maritima], encoded by eno; located in cytosol
   enzyme: enolase [Methylobacterium extorquens], encoded by eno
9. H+ + phosphoenolpyruvate + ADP => pyruvate + ATP (EC 2.7.1.40)
   enzyme: pyruvate kinase, gene not recorded (protein pyruvate kinase α subunit + pyruvate kinase β subunit); cofactors: K+, Mg2+; activated by D-gluconate 6-phosphate (allosteric); inhibited by oxalate, 2-oxoglutarate, citrate
   enzyme: pyruvate kinase, gene not recorded (protein pyruvate kinase subunit); activated by Co2+ (allosteric), Mn2+ (allosteric), Mg2+ (allosteric), phosphoenolpyruvate (allosteric)
   enzyme: pyruvate kinase, gene not recorded (protein pyruvate kinase subunit); cofactors: K+, Mg2+; inhibited by β-D-fructose 1,6-bisphosphate, L-glutamate (allosteric), ATP (allosteric)
   enzyme: pyruvate kinase [Escherichia coli], encoded by pykF (b1676); cofactors: K+, Mg2+; activated by Ca2+, β-D-fructose 1,6-bisphosphate (allosteric), PTSH-MONOMER (allosteric); inhibited by ATP, Ca2+, GTP, succinyl-CoA; located in cytosol
   enzyme: pyruvate kinase [Synechococcus elongatus], encoded by pyk (Q31S39)
   enzyme: pyruvate kinase, gene not recorded (protein pyruvate kinase subunit); activated by Mg2+ (allosteric), Mn2+ (allosteric), β-D-fructose 1,6-bisphosphate (allosteric), ammonium (allosteric), K+ (allosteric); inhibited by phosphate (allosteric)
   enzyme: pyruvate kinase [Lactococcus lactis], encoded by pyk (LL1332); cofactors: Mg2+; activated by β-D-fructose 1,6-bisphosphate (allosteric)
   enzyme: pyruvate kinase [Homo sapiens], encoded by PKLR (P30613)
   enzyme: pyruvate kinase, gene not recorded; cofactors: K+, Mg2+; activated by L-aspartate (allosteric); inhibited by L-glutamate (allosteric), rutin, oxalate, quercetin
   enzyme: pyruvate kinase [Escherichia coli], encoded by pykA (b1854); cofactors: K+, Mg2+; activated by D-ribose 5-phosphate, AMP (allosteric), D-glucose 6-phosphate; inhibited by phosphate (noncompetitive); located in cytosol
   enzyme: pyruvate kinase [Thermotoga maritima], encoded by pyk (TM_0208)
   enzyme: pyruvate kinase, gene not recorded (protein pyruvate kinase subunit); cofactors: K+, Mg2+; activated by L-aspartate, CMP (allosteric), GMP, AMP, phosphate, L-tryptophan, GDP, 3-phospho-D-glycerate, UDP (allosteric); inhibited by oxalate (competitive), ATP (competitive), fumarate, ATP (noncompetitive), oxalate (noncompetitive), Ni2+, Ca2+, citrate
   enzyme: pyruvate kinase [Homo sapiens], encoded by PKM2 (P14618); located in cytosol
   enzyme: pyruvate kinase, gene not recorded
   enzyme: pyruvate kinase, gene not recorded; cofactors: Mn2+, Mg2+; activated by glucose-1,6-bisphosphate, β-D-fructose 1,6-bisphosphate, cyclic-AMP; inhibited by ADP, ATP, L-alanine (allosteric), Ca2+
   enzyme: pyruvate kinase [Thermoproteus tenax], encoded by pyk
   enzyme: pyruvate kinase [Pyrococcus furiosus], encoded by PF1188
   enzyme: pyruvate kinase [Streptococcus sanguinis], encoded by pykF

Genes (28): gdh, Ta0897, gnl, SSO3198, gad, kdgK, eda, kdgA, dgaF, TM0066, gpmM, pgmI, apgM1, PGAM-i, apgM2, pgam1, pgm, ENO2, eno, ENO1, ENO3, LOC2, pykF, pyk, PKLR, pykA, PKM2, PF1188

The pathway described above is: Entner-Doudoroff pathway III (semi-phosphorylative)

Identifier: PWY-2221
Pathway class: Entner-Doudoroff Pathways
Linked pathways: pyruvate -> pyruvate decarboxylation to acetyl CoA I -> pyruvate fermentation to acetate and alanine -> pyruvate fermentation to acetate III
Expected taxonomic range: Halobacteria; Thermoprotei
